Pathway: pyridoxine 5'-phosphate biosynthesis
Organism: Vesicomyosocius okutanii subsp. Calyptogena okutanii (strain HA)

Class: Cofactor biosynthesis

Sub-pathway: pyridoxine 5'-phosphate from D-erythrose 4-phosphate
Step 2 of 5: Erythronate-4-phosphate dehydrogenase, gene pdxB (COSY_0635), UniProt A5CWD1, EC 1.1.1.290
  4-phospho-D-erythronate + NAD(+) = (R)-3-hydroxy-2-oxo-4-phosphooxybutanoate + NADH + H(+) [RHEA:18829]
  Location: Cytoplasm
  Evidence for the pathway: by sequence model
Step 3 of 5: Phosphoserine aminotransferase, gene serC (COSY_0581), UniProt A5CWI0, EC 2.6.1.52
  O-phospho-L-serine + 2-oxoglutarate = 3-phosphooxypyruvate + L-glutamate [RHEA:14329]
  4-(phosphooxy)-L-threonine + 2-oxoglutarate = (R)-3-hydroxy-2-oxo-4-phosphooxybutanoate + L-glutamate [RHEA:16573]
  Cofactors: pyridoxal 5'-phosphate
  Location: Cytoplasm
  Evidence for the pathway: by sequence model
